SynGO synapse annotation of Cbln1
GO-CAM causal activity model. Organism: Mus musculus.
Rationale: Fig.2: "Cbln1 and the NTD of GluD2 cooperatively induce synaptogenesis in vitro and in vivo" Presynapse formation onto GluD2 expressing HEK cells is perturbed in Cbln1 KO neurons. Effect is absent when truncated versions of GluD2 are used. Synapse formation is restored in Cbln1 KO mice after injection of HA-Cbln1. Fig.3: "Cbln1 is a direct presynaptic organizer". Experimental description: 20/11/2017 Pim - Overexpressed protein is of mouse species - Cell culures were of mouse species: "Mixed cerebellar cultures were prepared from embryonic day 17 to day-of-birth ICR, GluD2-null (ho5J) or cbln1-null mice "
Gene products: Cbln1

Annotated activities:
1. activity of Cbln1 [PMID 20395510]
   part of: regulation of presynapse assembly (occurs in glutamatergic synapse (part of cerebellum)) [PMID 20395510]